Alfatradiol (INN)
KEGG drug D07121
Also called: 17alpha-Estradiol

[Properties]
Formula: C18H24O2
Exact mass: 272.1776
Mol weight: 272.38

[Efficacy]
5alpha-Reductase inhibitor

[Targets]
SRD5A1
SRD5A2
NR3A (ESR)

[Pathways of the targets]
Steroid hormone biosynthesis (hsa00140)
Estrogen signaling pathway (hsa04915)

[Classification]
Target-based classification of drugs > Nuclear receptors > Estrogen like receptors > Estrogen receptor > NR3A (ESR)
Target-based classification of drugs > Enzymes > Oxidoreductases (EC1) > Dehydrogenases > SRD5A1
Target-based classification of drugs > Enzymes > Oxidoreductases (EC1) > Dehydrogenases > SRD5A2

[Comment]
Topical treatment of androgenetic alopecia
Same as: C02537

[Cross-references]
CAS: 57-91-0
PubChem: 51091460
ChEBI: 17160
LigandBox: D07121
J-GLOBAL: J4.586A
